Transcriptome analysis of CD4+ T cells from HIV-infected individuals receiving ART with LLV revealed novel transcription factors regulating HIV-1 promoter activity
Transcriptome analysis of CD4+ T cells from HIV-infected individuals receiving ART with LLV revealed novel transcription factors regulating HIV-1 promoter activity. Jingliang Chen, et al. Virol Sin. 2023 Jun;38(3):398-408. PMC10311176, F3

Differentially expressed transcription factors in VS-HC and LLV-VS groups. A–B Relative expression levels of DEGs in NF-κB (A) and TNF signaling pathway (B) in HC, VS, and LLV individuals. C–D Betweenness-based networks formed by differentially expressed transcription factors in VS-HC (C) and LLV-VS groups (D). Betweenness scores are mapped by color intensity.

Text mining of the figure suggests these Homo sapiens genes: NFKBIA, TNFAIP3, NR4A1, JUNB, EGR2, EGR1, CXCL8, CCL4, TNF, IL1B, PTGS2, TLR4, PLCG2, SYK, FOSB, NR4A2, TNFRSF13C, ICAM1, CD40, TNFSF13B, JUN, PER1, FOS, NFIL3, ZEB2, KLF10, ATF3, NR4A3, TRIB1, MYBL2, MMP9, CSRNP1, KLF4, SOX4, CREM, CXCL2, IL6, BCL6, CREB5, MAP3K8, BCL3, MMP14, LIF, HOXA9, CEBPD, HHEX, TLE1, EBF1, BCL11A, TCF4, MAFB, CUX2, TBX21, IRF8, CTBP2, CEBPA, SOX5, PAX5, TOX2, HOXC4, IRF4, IGF2BP2, SETBP1, NFE2, OASL, MSC, TFEC, VENTX, MITF
